Riboflavin metabolism in Synechocystis sp. PCC 6803
Subsystem of iJN678, a genome-scale metabolic model of Synechocystis sp. PCC 6803. It holds 10 reactions and 6 genes.

reaction | equation | compartment | EC | gene rule | PMID
GTPCII: GTP cyclohydrolase II | GTP + 3 H2O => 2 5 Diamino 6 hydroxy 4 5 phosphoribosylamino pyrimidine + Formate + 2 H+ + Diphosphate | cytosol | - | ribA | -
DHPPDA: Diaminohydroxyphosphoribosylaminopyrimidine deaminase | 2 5 Diamino 6 hydroxy 4 5 phosphoribosylamino pyrimidine + H2O + H+ => 5-Amino-6-(5'-phosphoribosylamino)uracil + Ammonium | cytosol | - | ribG | -
APRAUR: 5-amino-6-(5-phosphoribosylamino)uracil reductase | 5-Amino-6-(5'-phosphoribosylamino)uracil + H+ + Nicotinamide adenine dinucleotide phosphate - reduced => 5-Amino-6-(5'-phosphoribitylamino)uracil + Nicotinamide adenine dinucleotide phosphate | cytosol | 1.1.1.193 | ribG | -
PMDPHT: Pyrimidine phosphatase | 5-Amino-6-(5'-phosphoribitylamino)uracil + H2O => 4-(1-D-Ribitylamino)-5-aminouracil + Phosphate | cytosol | 3.1.3.104, 3.1.3.- | - | -
RBFSa: Riboflavin synthase | 4-(1-D-Ribitylamino)-5-aminouracil + 3,4-dihydroxy-2-butanone 4-phosphate => 6,7-Dimethyl-8-(1-D-ribityl)lumazine + 2 H2O + Phosphate | cytosol | 2.5.1.9, 2.5.1.78 | ribH | -
RBFSb: Riboflavin synthase | 2 6,7-Dimethyl-8-(1-D-ribityl)lumazine => 4-(1-D-Ribitylamino)-5-aminouracil + Riboflavin | cytosol | 2.5.1.9 | ribC | -
RBFK: Riboflavin kinase | ATP + Riboflavin => ADP + FMN + H+ | cytosol | 2.7.1.26 | slr1882 | -
ACP1_FMN: Acid phosphatase (FMN) | FMN + H2O => Phosphate + Riboflavin | cytosol | 3.1.3.102, 3.1.3.2 | sll1108 | -
FMNAT: FMN adenylyltransferase | ATP + FMN + H+ => Flavin adenine dinucleotide oxidized + Diphosphate | cytosol | 2.7.7.2 | slr1882 | -
DB4PS: 3,4-Dihydroxy-2-butanone-4-phosphate synthase | D-Ribulose 5-phosphate => 3,4-dihydroxy-2-butanone 4-phosphate + Formate + H+ | cytosol | 4.1.99.12 | ribA | -

Genes: sll1108, slr1882, ribA, ribH, ribC, ribG